MNXR201825: reaction in the MetaNetX namespace

Reaction: (R)-3-hydroxybutanoate [side 1] + 2 Na(+) [side 1] = (R)-3-hydroxybutanoate [side 2] + 2 Na(+) [side 2]
Mass and charge balanced. Transport between compartments.
Compounds:
- (R)-3-hydroxybutanoate (MNXM1104965; chebi:10983), C4H7O3, charge -1, SMILES C[C@@H](O)CC(=O)[O-]
- Na(+) (MNXM27; chebi:29101), Na, charge 1, SMILES [Na+]

The same reaction in each source database:
- Rhea 72959: (R)-3-hydroxybutanoate(out) + 2 Na(+)(out) = (R)-3-hydroxybutanoate(in) + 2 Na(+)(in)
